Pathway figure: ILC3s in the context of cancer
Paper: Group 3 innate lymphoid cells: regulating host–commensal bacteria interactions in inflammation and cancer. Jeremy Goc, et al. Int Immunol. 2016 Jan;28(1):43-52. PMC5891988, F2
Automatic matches of the figure's words to Homo sapiens gene names (unchecked): STAT3, LTB, LTA

Caption: The role of ILC3s in the context of cancer. ILC3s can promote tumorigenesis and influence tumor progression. In line with the multiple and context-dependent roles of ILC3s during the inflammatory process, ILC3s may exert pro- or anti-tumor properties in cancer. LTi-like ILC3s can promote formation of ectopic lymphoid-like structures in the tumor microenvironment that can drive a protective adaptive anti-tumor immune response. Delivery of the cytokine IL-12 can potentiate the anti-tumor functions of NCR + ILC3s by inducing adhesion molecule expression and subsequent leukocyte recruitment to the tumor microenvironment. Stimulation of ILC3s by IL-23 can promote tumorigenesis, implicating the IL-17 pathway. IL-22 production by ILC3s can prevent tumorigenesis during intestinal damage by promoting tissue repair; however, IL-22 also exerts pro-inflammatory and pro-proliferative properties that can promote tumor progression after tumor establishment.
